Relations of Homo sapiens ADPRH in Comparative Toxicogenomics Database, through Pathway Commons
Pathway Commons computed the links between genes from records about chemicals. Many just mean that two genes share a chemical or a treatment in the cited papers.

ADPRH controls consumption of 2''-O-acetyl-ADP-D-ribose [PMID 21498885]; ADP-D-ribose [PMID 21498885].
ADPRH is affected by 2,2',4,4'-Tetrabromodiphenyl ether [PMID 31675489]; 2-palmitoylglycerol [PMID 37199045]; 3,3',5,5'-tetrabromobisphenol A [PMID 31675489]; 4,4'-sulfonyldiphenol [PMID 31601247]; CGP 52608 [PMID 28238834]; benzo[a]pyrene [PMID 22228805, 22316170, 27901495]; bisphenol A [PMID 31601247, 31675489]; decabromodiphenyl ether [PMID 31675489]; doxorubicin [PMID 29803840]; fulvestrant [PMID 31601247]; hydroquinone [PMID 31256213]; sunitinib [PMID 31533062]; valproic acid [PMID 17292431, 24935251, 25979313].
ADPRH is in a complex with RORA.